Left side:
- (2S)-2-aminobutanoate [L-α-aminobutyrate zwitterion]: CHEBI:74359; formula C4H9NO2, charge 0; SMILES CC[C@H]([NH3+])C(=O)[O-]
- NAD(+) [NAD(1−)]: CHEBI:57540; formula C21H26N7O14P2, charge -1; SMILES NC(=O)c1ccc[n+]([C@@H]2O[C@H](COP(=O)([O-])OP(=O)([O-])OC[C@H]3O[C@@H](n4cnc5c(N)ncnc54)[C@H](O)[C@@H]3O)[C@@H](O)[C@H]2O)c1
- H2O [water]: CHEBI:15377; formula H2O, charge 0; SMILES O
Right side:
- 2-oxobutanoate: CHEBI:16763; formula C4H5O3, charge -1; SMILES CCC(=O)C(=O)[O-]
- NH4(+) [ammonium]: CHEBI:28938; formula H4N, charge 1; SMILES [NH4+]
- NADH [NADH(2−)]: CHEBI:57945; formula C21H27N7O14P2, charge -2; SMILES NC(=O)C1=CN([C@@H]2O[C@H](COP(=O)([O-])OP(=O)([O-])OC[C@H]3O[C@@H](n4cnc5c(N)ncnc54)[C@H](O)[C@@H]3O)[C@@H](O)[C@H]2O)C=CC1
- H(+) [hydron]: CHEBI:15378; formula H, charge 1; SMILES [H+]
Reaction SMILES (left to right): CC[C@H]([NH3+])C(=O)[O-].NC(=O)C1=CC=C[N+]([C@@H]2O[C@H](COP(=O)([O-])OP(=O)([O-])OC[C@H]3O[C@@H](N4C=NC5=C4N=CN=C5N)[C@H](O)[C@@H]3O)[C@@H](O)[C@H]2O)=C1.[H]O[H]>>CCC(=O)C(=O)[O-].[H][N+]([H])([H])[H].NC(=O)C1=CN([C@@H]2O[C@H](COP(=O)([O-])OP(=O)([O-])OC[C@H]3O[C@@H](N4C=NC5=C4N=CN=C5N)[C@H](O)[C@@H]3O)[C@@H](O)[C@H]2O)C=CC1.[H+]
Status: approved, chemically balanced.

Literature: PMID:670223, PMID:2803248

These participants make up RHEA:37259: (2S)-2-aminobutanoate + NAD(+) + H2O = 2-oxobutanoate + NH4(+) + NADH + H(+)
Gene Ontology function: GO:0050018 amino-acid dehydrogenase [NAD(P)+] activity
Specific form of: an L-alpha-amino acid + NAD(+) + H2O = a 2-oxocarboxylate + NH4(+) + NADH + H(+) (RHEA:10396)
